ZCCHC4 (Homo sapiens): relations recorded in Comparative Toxicogenomics Database

ZCCHC4 is affected by 2-palmitoylglycerol [PMID 37199045]; N(alpha)-methyl-L-tryptophan [PMID 31054353]; aflatoxin B1 [PMID 30157460]; bisphenol A [PMID 31601247]; cyclosporin A [PMID 25562108]; cylindrospermopsin [PMID 24921660]; deoxynivalenol [PMID 31863870]; doxorubicin [PMID 29803840]; leflunomide [PMID 28988120]; methylmercury chloride [PMID 28001369]; silicon dioxide [PMID 25895662].